Organism: Homo sapiens

Receptors in cell-cell communication lists:
1. SCN10A (Sodium channel protein type 10 subunit alpha): listed by MetaLinksDB; metabolite inhibition; score 800
2. SCN5A (Sodium channel protein type 5 subunit alpha): listed by MetaLinksDB; metabolite inhibition; score 823

Ligand: Dyclonine